Organism: Mus musculus
Source: miRTarBase
Content: experimentally tested microRNA to target interactions; genes are those of the organism named

Weak evidence from HITS-CLIP聽, PMID 24038734 (3):
Hrk, Mcm8, Fam216a

microRNA: hsa-miR-3120-5p
